L-proline biosynthesis in Roseiflexus castenholzii (strain DSM 13941 / HLO8)

Class: Amino-acid biosynthesis

Sub-pathway: L-glutamate 5-semialdehyde from L-glutamate
Step 2 of 2: Gamma-glutamyl phosphate reductase, gene proA (Rcas_4447), UniProt A7NSB7, EC 1.2.1.41
  L-glutamate 5-semialdehyde + phosphate + NADP(+) = L-glutamyl 5-phosphate + NADPH + H(+) [RHEA:19541]
  Location: Cytoplasm
  Function: Catalyzes the NADPH-dependent reduction of L-glutamate 5-phosphate into L-glutamate 5-semialdehyde and phosphate. The product spontaneously undergoes cyclization to form 1-pyrroline-5-carboxylate.
  Evidence for the pathway: by sequence model
